Reactions and enzymes of one metabolic pathway
1. ATP + L-glutamate + putrescine = ADP + phosphate + gamma-L-glutamylputrescine
   enzyme: glutamate-putrescine ligase (EC 6.3.1.11) [Escherichia coli K-12 puuA]
   note: natural substrates
   ids: KEGG R07414; MetaCyc RXN0-3901; BRENDA BR48542
2. 4-(gamma-L-glutamylamino)butanal + NADP+ + H2O = 4-(gamma-L-glutamylamino)butanoate + NADPH + H+
   enzyme: 4-(gamma-glutamylamino)butanal dehydrogenase (EC 1.2.1.99) [Escherichia coli K-12 puuC]
   note: natural substrates
   ids: KEGG R07418; MetaCyc RXN0-3922; BRENDA BR49659
3. 4-(gamma-L-glutamylamino)butanal + NAD+ + H2O = 4-(gamma-L-glutamylamino)butanoate + NADH + H+
   enzyme: 4-(gamma-glutamylamino)butanal dehydrogenase (EC 1.2.1.99) [Escherichia coli K-12 puuC]
   note: natural substrates
   ids: KEGG R07417; MetaCyc RXN0-3922_WOP; BRENDA BR49659_WOP
4. N-(4-aminobutyl)-L-glutamine + H2O + O2 = N-(4-oxobutyl)-L-glutamine + NH3 + H2O2
   enzyme:  (EC 1.4.3); gamma-glutamylputrescine oxidase (EC 1.4.3.B1);  (EC 1.4.3.M3)
   note: natural substrates
   ids: KEGG R07415; MetaCyc RXN0-3921; BRENDA BR51104
5. 4-(gamma-L-glutamylamino)butanoate + H2O = 4-aminobutanoate + L-glutamate
   enzyme: gamma-glutamyl-gamma-aminobutyrate hydrolase (EC 3.5.1.94) [Escherichia coli K-12 puuD]
   note: natural substrates
   ids: KEGG R07419; MetaCyc RXN0-3942; BRENDA BR48700
Gene names in square brackets are Swiss-Prot proteins with that EC number.

Pathway: putrescine degradation II (MetaCyc pathway; reactions matched in BKMS-react)